A compound

Properties
* Formula: C29H38N5O18P
* Exact mass: 775.1949
* Mol weight: 775.61

Reactions
* Coenzyme F420 + Hydrogen <=> this compound (R03025, EC 1.12.98.1)
* 5,10-Methylenetetrahydromethanopterin + Coenzyme F420 + H+ <=> 5,10-Methenyltetrahydromethanopterin + this compound (R04456, EC 1.5.98.1)
* 5,10-Methylenetetrahydromethanopterin + this compound <=> 5-Methyl-5,6,7,8-tetrahydromethanopterin + Coenzyme F420 (R04464, EC 1.5.98.2)
* Tetracycline + Coenzyme F420 <=> 5a,11a-Dehydrotetracycline + this compound (R05459, EC 1.3.98.4)
* Oxytetracycline + Coenzyme F420 <=> 5a,11a-Dehydrooxytetracycline + this compound (R09192, EC 1.3.98.4)
* D-Glucose 6-phosphate + Coenzyme F420 <=> D-Glucono-1,5-lactone 6-phosphate + this compound (R09550, EC 1.1.98.2)
* this compound + NADP+ <=> Coenzyme F420 + NADPH + H+ (R09749, EC 1.5.1.40)
* Hydroquinone + Coenzyme F420 <=> Quinone + this compound (R10572, EC 1.1.98.4)
* Secondary alcohol + Coenzyme F420 <=> Ketone + this compound (R10574, EC 1.1.98.5)
* 2 this compound + Oxygen <=> 2 Coenzyme F420 + 2 H2O (R10602, EC 1.5.3.22)
* this compound + 2 Oxidized ferredoxin <=> Coenzyme F420 + 2 Reduced ferredoxin + 2 H+ (R10603, EC 1.5.7.2)
* Formate + Coenzyme F420 <=> CO2 + this compound (R10797, EC 1.17.98.3)
* Hydrogen sulfide + 3 Coenzyme F420 + 3 H2O <=> Sulfite + 3 this compound (R10803, EC 1.8.98.3)
* this compound + Methanophenazine <=> Coenzyme F420 + Dihydromethanophenazine (R11874, EC 1.5.98.3)
* Coenzyme B + Coenzyme M + 2 Coenzyme F420 + 2 Reduced ferredoxin + 2 H+ <=> Coenzyme M 7-mercaptoheptanoylthreonine-phosphate heterodisulfide + 2 this compound + 2 Oxidized ferredoxin (R11928, EC 1.8.98.4)
* Thioredoxin + Coenzyme F420 <=> Thioredoxin disulfide + this compound (R13529, EC 1.8.98.8)

Pathways
* Methane metabolism (map00680)
* Metabolic pathways (map01100)
* Microbial metabolism in diverse environments (map01120)

This compound is Reduced coenzyme F420.
KEGG compound C01080

Cross-references
* PubChem: 4318
* NIKKAJI: J2.731.209H
